Diethylstilbestrol
Pimephales promelas, Comparative Toxicogenomics Database, MeSH D004054

Diethylstilbestrol binds to protein:
- ER (PMID 16398133)

Diethylstilbestrol results in increased activity of protein:
- ESR1 (PMID 22000336)
